Relations of Homo sapiens KIF1C in Comparative Toxicogenomics Database, through Pathway Commons
Pathway Commons computed the links between genes from records about chemicals. Many just mean that two genes share a chemical or a treatment in the cited papers.

KIF1C has its state changed by AQP7 [PMID 11972053, 32406909]; AQP9 [PMID 11972053, 19341753, 32406909]; AS3MT [PMID 28537708, 32406909]; CTSL [PMID 23968587, 32406909]; GSTO1 [PMID 16930657, 32406909]; PNP [PMID 12928150, 19248796, 32406909]; SLCO1B1 [PMID 16479312, 32406909].
KIF1C is affected by FR900359 [PMID 37730182]; Securinine [PMID 32662633]; Selenium [PMID 19244175]; arsenite(3-) [PMID 32406909]; benzo[a]pyrene [PMID 26238291, 27901495]; cadmium atom [PMID 24376830]; cobalt dichloride [PMID 19320972]; cyclosporin A [PMID 27989131]; diazinon [PMID 22964155]; methylmercury chloride [PMID 28001369]; ozone [PMID 35430440]; ribonucleotide; valproic acid [PMID 25979313, 29154799].
KIF1C is in a complex with G3BP1.